MNXR196230: reaction in the MetaNetX namespace

Reaction: all-trans-beta-carotene (MNXM1108250) = 5-deoxystrigol ABC-rings (MNXM1367199)
Not balanced or not checked.
Compounds:
- all-trans-beta-carotene (MNXM1108250; chebi:17579), C40H56, charge 0, SMILES CC1=C(/C=C/C(C)=C/C=C/C(C)=C/C=C/C=C(C)/C=C/C=C(C)/C=C/C2=C(C)CCCC2(C)C)C(C)(C)CCC1
- 5-deoxystrigol ABC-rings (MNXM1367199; chebi:81465), C14H18O3, charge 0, SMILES CC1(C)CCCC2=C1[C@H]1OC(=O)/C(=C/O)[C@H]1C2

The same reaction in each source database:
- KEGG R08988: beta-Carotene <=> Strigolactone ABC-rings
